One subsystem of OptFlux repository model AraGEM, a genome-scale metabolic model of Arabidopsis thaliana: 1 reaction and 1 gene.

- Hexadecanoic acid_acc [accumulation] <=> Hexadecanoic acid_x [peroxisome]. CARNITINE TRANSPORTER (see genes|transporters worksheet), encoded by ACBP4 [AT3G05420].

Subsystem: Fatty acid transporter(for beta oxidation)